Compound: CTOP
KEGG compound C20160
Also called: Phenylalanyl-cyclo(cysteinyltyrosyl-tryptophyl-ornithyl-threonyl-penicillamine)threoninamide

## Properties
  Formula: C50H67N11O11S2
  Exact mass: 1061.4463
  Mol weight: 1062.27
  Sequence: D-Phe Cys Tyr D-Trp Orn Thr Pen Thr-NH2 (Disulfide bridge: 2-7)
  Type: Peptide

## Cross-references
  CAS: 103429-31-8
  PubChem: 163311903
  ChEBI: 230371
